RNA polymerase II-associated protein 1 (PAF1, UniProt P38351)

Organism: Saccharomyces cerevisiae S288C

Function:
The PAF1 complex is a multifunctional complex. Involved in transcription initiation via genetic interactions with TATA-binding proteins. Involved in elongation. It regulates 3'-end formation of snR47 by modulating the recruitment or stable association of NRD1 and NAB3 with RNA polymerase II. Also has a role in transcription-coupled histone modification. Required for activation of the RAD6/UBC2-BRE1 ubiquitin ligase complex, which ubiquitinates histone H2B to form H2BK123ub1. Also required for the methylation of histone H3 by the COMPASS complex to form H3K4me, by SET2 to form H3K36me, and by DOT1 to form H3K79me. RNA polymerase II associated protein important for transcription of a subset of genes. Required for both positive and negative regulation. Negatively regulates MAK16 expression. Also required for efficient CLN2 transcription in late G1 and may be involved in transcription of galactose-inducible genes. - UniProt

Regulation:
Mitogen-activated protein kinase SLT2/MPK1 activates (+) RNA polymerase II-associated protein 1
Protein MLP1 activates (+) RNA polymerase II-associated protein 1